# C5a-C6a:C1b+*-*+O6a:C1b+O5a-C1b+O6a
KEGG reaction class RC00995 (atom-type changes at the reaction centre, the different atoms and the matched atoms)

[Substrate-product pairs]
* Glycolate / 5-Hydroxy-2,4-dioxopentanoate
* Butanoic acid / Nonane-4,6-dione

[Reactions]
* Glycolate + Pyruvate <=> 5-Hydroxy-2,4-dioxopentanoate + H2O (R01335)
* Nonane-4,6-dione + H2O <=> Pentan-2-one + Butanoic acid (R03781)
